Curated chemical-gene interactions, Comparative Toxicogenomics Database
Organism: organism not stated

The compound binds to protein:
- ABCB1 (PMID 10783826)

Compound: diacetolol (MeSH C025527)
